cytidine(3782) in 28S rRNA + S-adenosyl-L-methionine = 5-methylcytidine(3782) in 28S rRNA + S-adenosyl-L-homocysteine + H(+)
Rhea reaction RHEA:47784

Left side:
- cytidine(3782) in 28S rRNA: GENERIC:11913; reactive part CMP residue (CHEBI:82748, position 3782)
- S-adenosyl-L-methionine [S-adenosyl-L-methionine zwitterion]: CHEBI:59789; formula C15H23N6O5S, charge 1; SMILES C[S+](CC[C@H]([NH3+])C(=O)[O-])C[C@H]1O[C@@H](n2cnc3c(N)ncnc32)[C@H](O)[C@@H]1O
Right side:
- 5-methylcytidine(3782) in 28S rRNA: GENERIC:11914; reactive part 5-methylcytidine 5'-phosphate residue (CHEBI:74483, position 3782)
- S-adenosyl-L-homocysteine [S-adenosyl-L-homocysteine zwitterion]: CHEBI:57856; formula C14H20N6O5S, charge 0; SMILES Nc1ncnc2c1ncn2[C@@H]1O[C@H](CSCC[C@H]([NH3+])C(=O)[O-])[C@@H](O)[C@H]1O
- H(+) [hydron]: CHEBI:15378; formula H, charge 1; SMILES [H+]
Reaction SMILES (left to right): *O[C@H]1[C@@H](O)[C@H](N2C=CC(N)=NC2=O)O[C@@H]1COP(*)(=O)[O-].C[S+](CC[C@H]([NH3+])C(=O)[O-])C[C@H]1O[C@@H](N2C=NC3=C2N=CN=C3N)[C@H](O)[C@@H]1O>>*O[C@H]1[C@@H](O)[C@H](N2C=C(C)C(N)=NC2=O)O[C@@H]1COP(*)(=O)[O-].NC1=NC=NC2=C1N=CN2[C@@H]1O[C@H](CSCC[C@H]([NH3+])C(=O)[O-])[C@@H](O)[C@H]1O.[H+]
Status: approved, chemically balanced.
Specific form of: a cytidine in 28S rRNA + S-adenosyl-L-methionine = a 5-methylcytidine in 28S rRNA + S-adenosyl-L-homocysteine + H(+) (RHEA:47788)

Enzymes curated in Swiss-Prot (1 proteins, 1 organisms):
- Homo sapiens (Human): NSUN5, 28S rRNA (cytosine-C(5))-methyltransferase (Q96P11; physiological direction left-to-right; experimental; PMID:31428936, PMID:31722427)

Literature: PMID:23913415
